LexA regulon
Shewanella putrefaciens CN-32, RegPrecise 3

Biological process: SOS response
Effector: DNA damage
Regulator family: LexA
Regulator locus tag: Sputcn32_3780
Regulog: LexA - Shewanellaceae
Regulator type: Transcription factor
Regulation mode: repressor
Size: 14 genes in 9 operons
Method: comparative genomics reconstruction; positions are relative to the first gene's start codon

Regulated operons:
- recN. Sites: TACTGTATATAAAATCAGTA at -72 (score 5.8); TACTGTTTATCAATACAGTG at -50 (score 5.6). Genes: recN (Sputcn32_2771): DNA repair protein RecN.
- dinG-SO1818-SO1817. Site: CACTGTTATTATGTACAGCA at -43 (score 5.4). Genes: dinG (Sputcn32_1513): ATP-dependent helicase DinG/Rad3; SO1818 (Sputcn32_1512): protein of unknown function DUF81; SO1817 (Sputcn32_1511): Primosomal replication protein N prime-like protein.
- recA-recX. Site: TACTGTATGATTGTACAGTA at -129 (score 5.6). Genes: recA (Sputcn32_2747): Recombinase A; recX (Sputcn32_2746): Regulatory protein RecX.
- umuD. Site: AACTGTATATTTGTACAGTT at -32 (score 5.4). Genes: umuD (Sputcn32_0175): DNA polymerase V, subunit UmuD.
- lexA-sulA. Sites: TACTGTATATACTAACAGTA at -45 (score 5.9); AACTGTATAGAAAAACAGGA at -26 (score 5). Genes: lexA (Sputcn32_3780): SOS-response repressor and protease LexA (EC 3.4.21.88); sulA (Sputcn32_3781): Cell division inhibitor sulA.
- topB. Site: TACTGTAATTATATCCAGTG at -32 (score 5.6). Genes: topB (Sputcn32_2435): DNA topoisomerase III (EC 5.99.1.2).
- yebG-yebR. Site: TACTGTATATAAAAACAGTG at -30 (score 6). Genes: yebG (Sputcn32_2205): SOS regulon DNA damage-inducible protein; yebR (Sputcn32_2204): COG1956, GAF domain-containing protein.
- dinB. Site: TACTGGTTTTATATACAGTA at 20 (score 5.7). Genes: dinB (Sputcn32_0951): DNA polymerase IV (EC 2.7.7.7).
- recG. Site: ATATGTATAAATTCACAGTG at -21 (score 4.3). Genes: recG (Sputcn32_0450): ATP-dependent DNA helicase RecG (EC 3.6.1.-).
